MNXR117236: episterol:NADP+ 3-oxidoreductase

Reaction: Episterone (MNXM11497) + H(+) (MNXM1) + NADPH (MNXM738702) = episterol (MNXM1370094) + NADP(+) (MNXM5)
Mass and charge balanced.
Compounds:
- Episterone (MNXM11497; chebi:182761), C28H44O, charge 0, SMILES C=C(CC[C@@H](C)[C@H]1CC[C@H]2C3=CC[C@H]4CC(=O)CC[C@]4(C)[C@H]3CC[C@]12C)C(C)C
- H(+) (MNXM1; mnx:PROTON), H, charge 1, SMILES [H+]
- NADPH (MNXM738702; chebi:57783), C21H26N7O17P3, charge -4, SMILES NC(=O)C1=CN([C@@H]2O[C@H](COP(=O)([O-])OP(=O)([O-])OC[C@H]3O[C@@H](N4C=NC5=C4N=CN=C5N)[C@H](OP(=O)([O-])[O-])[C@@H]3O)[C@@H](O)[C@H]2O)C=CC1
- episterol (MNXM1370094; chebi:23929), C28H46O, charge 0, SMILES C=C(CC[C@@H](C)[C@H]1CC[C@H]2C3=CC[C@H]4C[C@@H](O)CC[C@]4(C)[C@H]3CC[C@]12C)C(C)C
- NADP(+) (MNXM5; chebi:58349), C21H25N7O17P3, charge -3, SMILES NC(=O)C1=CC=C[N+]([C@@H]2O[C@H](COP(=O)([O-])OP(=O)([O-])OC[C@H]3O[C@@H](N4C=NC5=C4N=CN=C5N)[C@H](OP(=O)([O-])[O-])[C@@H]3O)[C@@H](O)[C@H]2O)=C1
EC numbers: 1.1.1; 1.1.1.-; 1.1.1.270 (3beta-hydroxysteroid 3-dehydrogenase)

The same reaction in each source database:
- KEGG R12400 (episterol:NADP+ 3-oxidoreductase): Episterone + NADPH + H+ <=> Episterol + NADP+
- MetaCyc RXN-11934: episterone + NADPH + H+ => episterol + NADP+
- ModelSEED rxn22245 (RXN-11934.c): NADPH + H+ + episterone = NADP + Episterol
